7-ethoxycoumarin + reduced [NADPH--hemoprotein reductase] + O2 = umbelliferone + acetaldehyde + oxidized [NADPH--hemoprotein reductase] + H2O + H(+)
Rhea reaction RHEA:86967

Participants:
- 7-ethoxycoumarin: CHEBI:28184; formula C11H10O3, charge 0
- reduced [NADPH--hemoprotein reductase]: GENERIC:11964; reactive part FMNH2 (CHEBI:57618)
- O2 [dioxygen]: CHEBI:15379; formula O2, charge 0; SMILES O=O
- umbelliferone: CHEBI:27510; formula C9H6O3, charge 0; SMILES O=c1ccc2ccc(O)cc2o1
- acetaldehyde: CHEBI:15343; formula C2H4O, charge 0; SMILES CC=O
- oxidized [NADPH--hemoprotein reductase]: GENERIC:11965; reactive part FMN (CHEBI:58210)
- H2O [water]: CHEBI:15377; formula H2O, charge 0; SMILES O
- H(+) [hydron]: CHEBI:15378; formula H, charge 1; SMILES [H+]
Status: approved, chemically balanced.

Enzymes curated in Swiss-Prot (4 proteins, 4 organisms):
- Rattus norvegicus (Rat): Cyp4b1, Cytochrome P450 4B1 (P15129; physiological direction left-to-right; experimental; PMID:2229008)
- Homo sapiens (Human): CYP4B1, Cytochrome P450 4B1 (P13584; physiological direction left-to-right; by similarity)
- Mus musculus (Mouse): Cyp4b1, Cytochrome P450 4B1 (Q64462; physiological direction left-to-right; by similarity)
- Oryctolagus cuniculus (Rabbit): CYP4B1, Cytochrome P450 4B1 (P15128; physiological direction left-to-right; by similarity)

Literature: PMID:2229008, PMID:9681028
